SBI-06990 A1, SBI-06989 A2 biosynthetic gene cluster from Streptomyces bingchenggensis BCW-1 (MIBiG BGC0001229)

Organism: Streptomyces bingchenggensis BCW-1 (NCBI taxon 749414)
Biosynthetic class: ribosomal, RiPP (RiPP type Lanthipeptide; peptidases bngM2T; precursor peptide bngA1, core TISPIDTVKIIFRVSSHFGGNGGFGLFCTLSKECQPNCN; thioether crosslink between residues 16 and 18; thioether crosslink between residues 29 and 34; thioether crosslink between residues 31 and 38; precursor peptide bngA2, core TDPAVTGLILGIVAIQAGVAVGVSAAFCPTTKCTSRC; thioether crosslink between residues 24 and 28; thioether crosslink between residues 30 and 33; thioether crosslink between residues 34 and 37)
Locus: CP002047.1, positions 8356685-8365315
Annotation: completeness complete, quality questionable.

The protease encoded in the two component lanthipeptide cluster is fused with a second lanthionine synthetase, LanM in the same orf SBI_06987

Compounds
- SBI-06990 A1
- SBI-06989 A2

Genes, in cluster order
- bngM2T (SBI_06987, ADI10107.1): type II lanthionine synthetase and    transporter. role: tailoring; domains Peptidase_C39, DUF4135, LANC_like
- bngM1 (SBI_06988, ADI10108.1): type II lanthionine synthetase. role: tailoring; domains DUF4135, LANC_like
- bngA2 (SBI_06989, ADI10109.1): lanthipeptide beta. role: precursor biosynthesis
- bngA1 (SBI_06990, ADI10110.1): lanthipeptide alpha. role: precursor biosynthesis; domains mature_ha

References: PMID 24621781